RNF32
Type: protein
Organism: Homo sapiens
Identifier: Q9H0A6
Protein name: RING finger protein 32

Curated causal relations that act on it:
1. Ub:E2 (complex: E2 conjugating enzyme, Ubiquitin) up-regulates the activity of RNF32 by ubiquitination.
  Evidence (PMID 34199813; Homo sapiens): The ubiquitination process is mediated sequentially by three classes of enzymes consisting of a Ub-activating enzyme E1, a Ub-conjugating enzyme E2, and a Ub ligase E3. Ub is first activated by E1 in an adenosine 5′-triphosphate (ATP)-dependent manner t